DHRS4L1 (Homo sapiens): relations recorded in Comparative Toxicogenomics Database

DHRS4L1 is affected by S-(1,2-dichlorovinyl)-L-cysteine [PMID 35811015]; aflatoxin B1 [PMID 27153756]; all-trans-retinoic acid [PMID 33167477]; benzo[a]pyrene [PMID 27901495]; lipopolysaccharide [PMID 35811015]; urethane [PMID 28818685].